Candidate Homo sapiens genes, from OCR of the figure and alias matching: VEGFA, VEGFB, VEGFC, VEGFD, PGF, TNF, SLC2A1, KDR, FLT1, FLT4, AGER, MOK, TNFRSF1A, PRRT2, PRKCA, PRKCB, PRKCD, PRKCE, PRKCG, PRKCH, PRKCI, PRKCQ, PRKCZ, PRKD3, MTOR, ROCK1, ROCK2, NFKB1, RELA, RELB, REL, NFKB2, SETD2

Caption: Pathways involved in hyperglycemia-induced neuroinflammation. Increased glucose concentration in cells leads to amplified oxidative respiration and reactive oxygen species (ROS) production. ROS react with NO to produce peroxynitrite. Increased glucose also leads to formation of advanced glycation end products (AGEs), which act on RAGE to increase NF-κB activation. Activated NF-κB increases pro-inflammatory gene expression, including RAGE itself and cytokines. Increased leptin leads to mTOR and HIF-1 pathway activation, increasing vascular endothelial growth factor (VEGF) production. VEGF released from astrocytes activates protein kinase C (PKC) and Rho-associated kinase (ROCK), which further promotes inflammation. Figure made with BioRender.
Paper: Impact of Metabolic Syndrome on Neuroinflammation and the Blood–Brain Barrier. Peter Van Dyken, et al. Front Neurosci. 2018;12:930. PMC6297847, F3
Pathway figure: Pathways involved in hyperglycemia-induced neuroinflammation
